RHEA:71675: glycyl-L-leucine(out) + H(+)(out) = glycyl-L-leucine(in) + H(+)(in)

Left side:
- glycyl-L-leucine [glycyl-L-leucine zwitterion] (outside): CHEBI:143163; formula C8H16N2O3, charge 0; SMILES CC(C)C[C@H](NC(=O)C[NH3+])C(=O)[O-]
- H(+) [hydron] (outside): CHEBI:15378; formula H, charge 1; SMILES [H+]
Right side:
- glycyl-L-leucine [glycyl-L-leucine zwitterion] (inside): CHEBI:143163; formula C8H16N2O3, charge 0; SMILES CC(C)C[C@H](NC(=O)C[NH3+])C(=O)[O-]
- H(+) [hydron] (inside): CHEBI:15378; formula H, charge 1; SMILES [H+]
Reaction SMILES (left to right): CC(C)C[C@H](NC(=O)C[NH3+])C(=O)[O-].[H+]>>CC(C)C[C@H](NC(=O)C[NH3+])C(=O)[O-].[H+]
Status: approved, transport across a membrane, chemically balanced.
Specific form of: a dipeptide(out) + H(+)(out) = a dipeptide(in) + H(+)(in) (RHEA:64392)

Enzymes curated in Swiss-Prot (5 proteins, 5 organisms):
- Oryctolagus cuniculus (Rabbit): SLC15A1, Solute carrier family 15 member 1 (P36836; physiological direction left-to-right; experimental; PMID:8139693, PMID:9051570)
- Canis lupus familiaris (Dog) (Canis familiaris): SLC15A1, Solute carrier family 15 member 1 (Q8WMX5; physiological direction left-to-right; by similarity)
- Homo sapiens (Human): SLC15A1, Solute carrier family 15 member 1 (P46059; physiological direction left-to-right; by similarity)
- Mus musculus (Mouse): Slc15a1, Solute carrier family 15 member 1 (Q9JIP7; physiological direction left-to-right; by similarity)
- Rattus norvegicus (Rat): Slc15a1, Solute carrier family 15 member 1 (P51574; physiological direction left-to-right; by similarity)

Literature: PMID:8139693, PMID:9051570
